EC 2.7.1.156: adenosylcobinamide kinase (BRENDA)
Reaction: RTP + adenosylcobinamide = adenosylcobinamide phosphate + RDP [where RTP is either ATP or GTP]
Class: Transferases > Transferring phosphorus-containing groups > Phosphotransferases with an alcohol group as acceptor
Synonyms: adenosylcobinamide kinase, adenosylcobinamide kinase/adenosylcobinamide-phosphate guanylyltransferase, AdoCbi kinase/AdoCbi-phosphate guanylyltransferase, ATP/GTP:AdoCbi kinase, bifunctional CobU enzyme, CobP, CobU, CobU AdoCbi kinase, CobU protein, GTP:adenosylcobinamide-phosphate guanylyltransferase, GTP:AdoCbi-P kinase, GTP:AdoCbi-phosphate guanylyltransferase, NTP:adenosylcobinamide kinase, NTP:AdoCbi kinase
BRENDA pathways: vitamin B12 metabolism
KEGG pathways: Porphyrin metabolism
MetaCyc pathways: adenosylcobinamide-GDP biosynthesis from cobyrinate a,c-diamide; adenosylcobinamide-GDP salvage from assorted adenosylcobamides; adenosylcobinamide-GDP salvage from cobinamide I; adenosylcobinamide-GDP salvage from cobinamide II; superpathway of adenosylcobalamin salvage from cobinamide I; superpathway of adenosylcobalamin salvage from cobinamide II

Protein:
- Escherichia coli, no activity in archaebacteria, no activity in eukaryota, Priestia megaterium, Pseudomonas denitrificans (nom. rej.), Salmonella enterica subsp. enterica serovar Typhimurium [Warren 2002, O'Toole 1995, Thompson 1998, Thompson 1999, Thomas 2000, O'Toole 1993, Anderson 2008]
- ATCC 19585, gene cobU, bifunctional enzyme; Salmonella enterica subsp. enterica serovar Typhimurium [Hsu 2005]
- Typhimurium LT2; Salmonella enterica subsp. enterica serovar Typhimurium [Otte 2007]
- formerly Propionibacterium shermanii; Propionibacterium freudenreichii [Warren 2002]
- serovar typhimurium; Salmonella enterica [Warren 2002]

Reaction and mechanism:
- RTP + adenosylcobinamide = adenosylcobinamide phosphate + RDP (Aminopropanol side chain of the corrin cobinamide is activated by the addition of GDP. Synthesis of the coenzyme pseudo-B12 cofactors requires the same enzymes (e.g. CobU) which install 5,6-dimethylbenzimidazole in the formation of coenzyme B12); Salmonella enterica subsp. enterica serovar Typhimurium [Anderson 2008]
- RTP + adenosylcobinamide = adenosylcobinamide phosphate + RDP (bifunctional enzyme showing adenosylcobinamide kinase and adenosylcobinamide-phosphate guanylyltransferase activities); Salmonella enterica subsp. enterica serovar Typhimurium [Hsu 2005]

Natural substrates and products:
- CobU enzyme is required for synthesis of both coenzyme B12 (alpha ligand: 5,6-dimethylbenzimidazole) and pseudo-coenzyme B12 (alpha ligand: adenine).; Salmonella enterica subsp. enterica serovar Typhimurium [Anderson 2008]
- CobU enzyme of the nucleotide loop assembly pathway is a bifunctional enzyme with adenosylcobinamide and adenosylcobinamide-phosphate guanylyltransferase activity, important for de novo synthesis and for cobinamide salvaging; Salmonella enterica subsp. enterica serovar Typhimurium [Otte 2007]
- the enzyme is involved in adenosylcobalamin de novo biosynthesis, overview; Salmonella enterica subsp. enterica serovar Typhimurium [Hsu 2005]
- adenosylcobinamide + ATP => adenosylcobinamide phosphate + ADP; Salmonella enterica subsp. enterica serovar Typhimurium [Otte 2007]
- adenosylcobinamide + GTP => adenosylcobinamide phosphate + GDP; Salmonella enterica subsp. enterica serovar Typhimurium [Otte 2007]
- adenosylcobinamide phosphate + GTP -> adenosylcobinamide-GDP + diphosphate; Salmonella enterica subsp. enterica serovar Typhimurium [Anderson 2008]
- adenosylcobinamide phosphate + GTP => adenosylcobinamide-GDP + diphosphate; Salmonella enterica subsp. enterica serovar Typhimurium [Otte 2007]
- adenosylcobinamide phosphate + GTP => adenosylcobinamide-GDP + diphosphate (adenosylcobinamide-phosphate guanylyltransferase activity); Salmonella enterica subsp. enterica serovar Typhimurium [Hsu 2005]
- ATP + adenosylcobinamide -> adenosylcobinamide phosphate + ADP; Salmonella enterica subsp. enterica serovar Typhimurium [O'Toole 1995, Thompson 1998, Thomas 2000]
- ATP + adenosylcobinamide -> adenosylcobinamide phosphate + ADP (assembly of the nucleotide loop of cobalamin); Salmonella enterica subsp. enterica serovar Typhimurium [O'Toole 1995]
- ATP + adenosylcobinamide -> adenosylcobinamide phosphate + ADP (cobalamin biosynthesis, involved in de novo synthesis of vitamin B12); Escherichia coli, Priestia megaterium, Pseudomonas denitrificans (nom. rej.), Propionibacterium freudenreichii, Salmonella enterica subsp. enterica serovar Typhimurium [Warren 2002, Thompson 1998, O'Toole 1993]
- ATP + adenosylcobinamide -> adenosylcobinamide phosphate + ADP (cobalamin biosynthesis, involved in de novo synthesis of vitamin B12, uses GTP to guanylate itself, then transfers this GMP group to AdoCbi-P to yield AdoCbi-GDP, the final product of the reaction, CobU enzyme in vivo is always guanylated, guanylation is necessary for both kinase and guanyltransferase activity); Salmonella enterica [Warren 2002]
- ATP + adenosylcobinamide -> adenosylcobinamide phosphate + ADP (late steps of cobalamin biosynthesis, involved in de novo synthesis of vitamin B12, nucleotide loop assembly, enzyme functions only if Salmonella typhimurium is assimilating cobinamide from its environment, CobU becomes less active during the kinase reaction due to the formation of a covalent CobU-AMP complex that holds CobU in an altered conformation); Salmonella enterica subsp. enterica serovar Typhimurium [Thomas 2000]
- ATP + adenosylcobinamide => adenosylcobinamide phosphate + ADP (adenosylcobinamide kinase activity); Salmonella enterica subsp. enterica serovar Typhimurium [Hsu 2005]
- GTP + adenosylcobinamide -> adenosylcobinamide phosphate + GDP; Escherichia coli, Priestia megaterium, Pseudomonas denitrificans (nom. rej.), Salmonella enterica, Propionibacterium freudenreichii, Salmonella enterica subsp. enterica serovar Typhimurium [Warren 2002, O'Toole 1995, Thompson 1998, Thomas 2000, O'Toole 1993]
- GTP + adenosylcobinamide -> adenosylcobinamide phosphate + GDP (assembly of the nucleotide loop of cobalamin); Salmonella enterica subsp. enterica serovar Typhimurium [O'Toole 1995]

Substrates and products:
- (CN)2Cbi is no substrate, no product formation with CTP, UTP or dCTP; Salmonella enterica subsp. enterica serovar Typhimurium [Thomas 2000]
- CobU does not have any detectable ATP:adenosyltransferase activity; Salmonella enterica subsp. enterica serovar Typhimurium [O'Toole 1995]
- enzyme can bind CTP, UTP, and dCTP, but product formation is not observed, only ATP or GTP generate a catalytically competent conformation of the enzyme, no activity is observed if (CN)2Cbi is used as substrate; Salmonella enterica [Warren 2002]
- ATP + 2',5'-dideoxyadenosylcobinamide -> 2',5'-dideoxyadenosylcobinamide phosphate + ADP (highest kinase activity); Pseudomonas denitrificans (nom. rej.), Salmonella enterica [Warren 2002]
- ATP + 5'-deoxyadenosylcobinamide -> 5'-deoxyadenosylcobinamide phosphate + ADP; Salmonella enterica subsp. enterica serovar Typhimurium [O'Toole 1995]
- ATP + 5'-deoxyadenosylcobinamide -> 5'-deoxyadenosylcobinamide phosphate + ADP (highest kinase activity); Pseudomonas denitrificans (nom. rej.), Salmonella enterica [Warren 2002]
- ATP + 5'-deoxyadenosylcobinamide -> 5'-deoxyadenosylcobinamide phosphate + ADP (highest kinase activity, product generation relative to adenosylcobinamide 102%); Salmonella enterica subsp. enterica serovar Typhimurium [Thomas 2000]
- ATP + 5'-deoxycytosylcobinamide -> 5'-deoxycytosylcobinamide phosphate + ADP (about 65% of the activity with AdoCbi); Salmonella enterica subsp. enterica serovar Typhimurium [Thomas 2000]
- ATP + 5'-deoxycytosylcobinamide -> 5'-deoxycytosylcobinamide phosphate + ADP (substantial amount of activity retains, about 65% of the activity with AdoCbi); Pseudomonas denitrificans (nom. rej.), Salmonella enterica [Warren 2002]
- ATP + 5'-deoxyguanosylcobinamide -> 5'-deoxyguanosylcobinamide phosphate + ADP (substantial amount of activity retains, about 65% of the activity with AdoCbi); Pseudomonas denitrificans (nom. rej.), Salmonella enterica [Warren 2002]
- ATP + 5'-deoxyinosylcobinamide -> 5'-deoxyinosylcobinamide phosphate + ADP (about 55% of the activity with AdoCbi); Salmonella enterica subsp. enterica serovar Typhimurium [Thomas 2000]
- ATP + 5'-deoxyinosylcobinamide -> 5'-deoxyinosylcobinamide phosphate + ADP (substantial amount of activity retains, about 65% of the activity with AdoCbi); Pseudomonas denitrificans (nom. rej.), Salmonella enterica [Warren 2002]
- ATP + adenosylcobinamide -> adenosylcobinamide phosphate + ADP; Escherichia coli, Priestia megaterium, Pseudomonas denitrificans (nom. rej.), Salmonella enterica, Propionibacterium freudenreichii, Salmonella enterica subsp. enterica serovar Typhimurium [Warren 2002, O'Toole 1993]
- dATP + adenosylcobinamide -> adenosylcobinamide phosphate + dADP; Salmonella enterica subsp. enterica serovar Typhimurium [Thomas 2000]
- dGTP + adenosylcobinamide -> adenosylcobinamide phosphate + dGDP; Salmonella enterica subsp. enterica serovar Typhimurium [Thomas 2000]

Cofactors:
- ATP; Salmonella enterica subsp. enterica serovar Typhimurium [Otte 2007, Anderson 2008]
- GTP; Salmonella enterica subsp. enterica serovar Typhimurium [Otte 2007, Anderson 2008]

Activators (+):
- GTP (stimulates kinase activity); Salmonella enterica subsp. enterica serovar Typhimurium [O'Toole 1995]

Inhibitors (-):
- The cobU mutations all eliminate the ability of the apt-18 deletion mutant to grow on cobinamide; Salmonella enterica subsp. enterica serovar Typhimurium [Anderson 2008]
- adenosylcobinamide-phosphate; Salmonella enterica subsp. enterica serovar Typhimurium [Thomas 2000]
- diphosphate; Salmonella enterica subsp. enterica serovar Typhimurium [Thompson 1999, Thomas 2000]
- DTNB; Salmonella enterica subsp. enterica serovar Typhimurium [O'Toole 1995]

KM:
- 0.066 mM for 5'-deoxyadenosylcobinamide (pH 8.8, 37°C); Salmonella enterica subsp. enterica serovar Typhimurium [O'Toole 1995]
- 0.206 mM for ATP (pH 8.8, 37°C); Salmonella enterica subsp. enterica serovar Typhimurium [O'Toole 1995]

kcat:
- 0.191 s-1 for ATP (pH 8.8, 37°C); Salmonella enterica subsp. enterica serovar Typhimurium [O'Toole 1995]
- 0.251 s-1 for 5'-deoxyadenosylcobinamide (pH 8.8, 37°C); Salmonella enterica subsp. enterica serovar Typhimurium [O'Toole 1995]

Specific activity:
- 0.00000003 µmol/min/mg (GTP:kinase specific activity, mutant H46A); Salmonella enterica subsp. enterica serovar Typhimurium [Thomas 2000]
- 0.00000008 µmol/min/mg (GTP:kinase specific activity, mutant H46N); Salmonella enterica subsp. enterica serovar Typhimurium [Thomas 2000]
- 0.00013 µmol/min/mg; Salmonella enterica subsp. enterica serovar Typhimurium [O'Toole 1995]
- 0.000251 µmol/min/mg (GTP:kinase specific activity, mutant H45A); Salmonella enterica subsp. enterica serovar Typhimurium [Thomas 2000]
- 0.001166 µmol/min/mg (GTP:kinase specific activity, wild-type); Salmonella enterica subsp. enterica serovar Typhimurium [Thomas 2000]

Source tissue:
- cell culture; Salmonella enterica subsp. enterica serovar Typhimurium [Otte 2007]
- cell culture (strain LT2); Salmonella enterica subsp. enterica serovar Typhimurium [Anderson 2008]

Variants:
- H45A (site-directed mutagenesis); Salmonella enterica subsp. enterica serovar Typhimurium [Thomas 2000]
- H45A/H46A (site-directed mutagenesis); Salmonella enterica subsp. enterica serovar Typhimurium [Thomas 2000]
- H46A (site-directed mutagenesis); Salmonella enterica subsp. enterica serovar Typhimurium [Thomas 2000]
- H46N (site-directed mutagenesis); Salmonella enterica subsp. enterica serovar Typhimurium [Thomas 2000]

Subunits:
- dimer (2 * 22000, SDS-PAGE); Salmonella enterica subsp. enterica serovar Typhimurium [O'Toole 1995]
- trimer; Salmonella enterica [Warren 2002]
- trimer (3 * 19000, homotrimer); Salmonella enterica subsp. enterica serovar Typhimurium [Thompson 1999]
- trimer (3 * 19770); Salmonella enterica subsp. enterica serovar Typhimurium [Thompson 1998]

Molecular weight:
- 19000 Da (3 * 19000, homotrimer); Salmonella enterica subsp. enterica serovar Typhimurium [Thompson 1999]
- 19700 Da (predicted mass, based on DNA sequence); Salmonella enterica subsp. enterica serovar Typhimurium [O'Toole 1995]
- 19770 Da (3 * 19770); Salmonella enterica subsp. enterica serovar Typhimurium [Thompson 1998]
- 20000 Da (amino acid sequence, small polypeptide with 180 amino acids); Salmonella enterica [Warren 2002]
- 22000 Da (2 * 22000, SDS-PAGE); Salmonella enterica subsp. enterica serovar Typhimurium [O'Toole 1995]
- 49000 Da (gel filtration); Salmonella enterica subsp. enterica serovar Typhimurium [O'Toole 1995]

pH optimum:
- 8 (assay at); Salmonella enterica subsp. enterica serovar Typhimurium [Otte 2007]
- 8.8-9; Salmonella enterica subsp. enterica serovar Typhimurium [O'Toole 1995]

pH range:
- 8.5-9.5 (50% activity retains in this range); Salmonella enterica subsp. enterica serovar Typhimurium [O'Toole 1995]

Temperature optimum:
- 37 °C; Salmonella enterica subsp. enterica serovar Typhimurium [O'Toole 1995]
- 37 °C (assay at); Salmonella enterica subsp. enterica serovar Typhimurium [Otte 2007]

Temperature range:
- 25-60 °C (retains 50% activity in this range, temperatures above 60°C results in drastic decrease of activity); Salmonella enterica subsp. enterica serovar Typhimurium [O'Toole 1995]

pI:
- 5.3 (predicted pI for the denatured protein); Salmonella enterica subsp. enterica serovar Typhimurium [O'Toole 1995]
- 7.2 (experimetally determined isoelectric point); Salmonella enterica subsp. enterica serovar Typhimurium [O'Toole 1995]
- 7.5 (experimetally determined isoelectric point); Salmonella enterica subsp. enterica serovar Typhimurium [O'Toole 1995]

Stability:
- substrates provides little protection from inhibition by DTNB; Salmonella enterica subsp. enterica serovar Typhimurium [O'Toole 1995]

Storage:
- 4°C, stored under a N2 headspace, retains 98% of its activity for at least 3 weeks; Salmonella enterica subsp. enterica serovar Typhimurium [O'Toole 1995]

Oxidation stability:
- in presence of oxygen kinase activity is lost; Salmonella enterica subsp. enterica serovar Typhimurium [O'Toole 1995]

Crystal structure:
- X-ray crystal structure determined by molecular replacement to 2.2 A resolution, crystals grown by the batch method, cocrystallized with GTP and diphosphate, crystals belong to space group P2(1)2(1)2(1) with unit cell dimensions a : 58.4 A, b : 87.8 A, and c : 101.6 A; Salmonella enterica subsp. enterica serovar Typhimurium [Thompson 1999]
- X-ray structure determined to 2.3 A resolution, crystals grown by microbatch, enzyme is crystallized in space group C222(1) with unit cell dimensions of a : 96.4 A, b : 114.4 A, and c : 106.7 A; Salmonella enterica subsp. enterica serovar Typhimurium [Thompson 1998]

Cloning:
- A chromosomal in-frame deletion of the cobU gene is constructed in strain TR6583.; Salmonella enterica subsp. enterica serovar Typhimurium [Otte 2007]
- Chromosomal in-frame deletion mutations are constructed for the cobU gene using linear transformation and moved into strains with the deletion mutation apt-18, which causes strains to synthesize only pseudo-B12 cofactors.; Salmonella enterica subsp. enterica serovar Typhimurium [Anderson 2008]
- gene cobU, DNA and amino acid sequence determination and analysis, overexpression in Escherichia coli strain BL21(DE3); Salmonella enterica subsp. enterica serovar Typhimurium [Hsu 2005]
- overexpressed; Salmonella enterica subsp. enterica serovar Typhimurium [O'Toole 1993]
- overexpressed in strain JE3207; Salmonella enterica subsp. enterica serovar Typhimurium [O'Toole 1995]

Purification:
- CobU protein is overproduced and purified. Cells from a 4-liter culture of the overproducing strain are lysed using a French press. After the addition of ammonium sulfate, fast protein liquid chromatography is used to isolate CobU protein from the clarified cell extract in two additional steps, hydrophobic interaction chromatography and dye ligand chromatography. Protein concentration was determined by the Bradford method.; Salmonella enterica subsp. enterica serovar Typhimurium [Otte 2007]
- recombinant enzyme from Escherichia coli by ammonium sulfate fractionation, hydrophobic interaction chromatography on a phenyl resin, and ultrafiltration; Salmonella enterica subsp. enterica serovar Typhimurium [Hsu 2005]

Names used:
- adenosylcobinamide kinase; Escherichia coli, Priestia megaterium, Pseudomonas denitrificans (nom. rej.), Salmonella enterica, Propionibacterium freudenreichii, Salmonella enterica subsp. enterica serovar Typhimurium [Warren 2002, Thompson 1998, Thompson 1999, Thomas 2000]
- adenosylcobinamide kinase/adenosylcobinamide-phosphate guanylyltransferase; Salmonella enterica subsp. enterica serovar Typhimurium [Hsu 2005]
- ATP/GTP:AdoCbi kinase; Salmonella enterica subsp. enterica serovar Typhimurium [Otte 2007]
- bifunctional CobU enzyme; Salmonella enterica subsp. enterica serovar Typhimurium [O'Toole 1995]
- CobP; Pseudomonas denitrificans (nom. rej.) [Warren 2002]
- CobU; Escherichia coli, Priestia megaterium, Pseudomonas denitrificans (nom. rej.), Salmonella enterica, Propionibacterium freudenreichii, Salmonella enterica subsp. enterica serovar Typhimurium [Warren 2002, O'Toole 1995, Thompson 1998, Thompson 1999, Thomas 2000, O'Toole 1993, Hsu 2005, Otte 2007, Anderson 2008]
- CobU AdoCbi kinase; Salmonella enterica subsp. enterica serovar Typhimurium [Thomas 2000]
- CobU protein; Salmonella enterica subsp. enterica serovar Typhimurium [O'Toole 1995, O'Toole 1993]
- GTP:adenosylcobinamide-phosphate guanylyltransferase; Salmonella enterica subsp. enterica serovar Typhimurium [Otte 2007]
- GTP:AdoCbi-P kinase; Salmonella enterica subsp. enterica serovar Typhimurium [Otte 2007]
- GTP:AdoCbi-phosphate guanylyltransferase; Salmonella enterica subsp. enterica serovar Typhimurium [Otte 2007]
- NTP:adenosylcobinamide kinase; Salmonella enterica subsp. enterica serovar Typhimurium [Otte 2007]
- NTP:AdoCbi kinase; Salmonella enterica subsp. enterica serovar Typhimurium [Otte 2007]

References:
[Warren 2002] Warren, M.J.; Raux, E.; Schubert, H.L.; Escalante-Semerena, J.C. The biosynthesis of adenosylcobalamin (vitamin B12) (2002), Nat. Prod. Rep., 19, 390-412.
[O'Toole 1995] O'Toole, G.A.; Escalante-Semerena, J.C. Purification and characterization of the bifunctional CobU enzyme of Salmonella typhimurium LT2. Evidence for a CobU-GMP intermediate (1995), J. Biol. Chem., 270, 23560-23569.
[Thompson 1998] Thompson, T.B.; Thomas, M.G.; Escalante-Semerena, J.C.; Rayment, I. Three-dimensional structure of adenosylcobinamide kinase/adenosylcobinamide phosphate guanylyltransferase from Salmonella typhimurium determined to 2.3 Å resolution (1998), Biochemistry, 37, 7686-7695.
[Thompson 1999] Thompson, T.B.; Thomas, M.G.; Escalante-Semerena, J.C.; Rayment, I. Three-dimensional structure of adenosylcobinamide kinase/adenosylcobinamide phosphate guanylyltransferase (CobU) complexed with GMP: evidence for a substrate-induced transferase active site (1999), Biochemistry, 38, 12995-13005.
[Thomas 2000] Thomas, M.G.; Thompson, T.B.; Rayment, I.; Escalante-Semerena, J.C. Analysis of the adenosylcobinamide kinase/adenosylcobinamide-phosphate guanylyltransferase (CobU) enzyme of Salmonella typhimurium LT2. Identification of residue His-46 as the site of guanylylation (2000), J. Biol. Chem., 275, 27576-27586.
[O'Toole 1993] O'Toole, G.A.; Escalante-Semerena, J.C. cobU-dependent assimilation of nonadenosylated cobinamide in cobA mutants of Salmonella typhimurium (1993), J. Bacteriol., 175, 6328-6336.
[Hsu 2005] Hsu, F.C.; Ho, T.J.; Lai, C.C.; Lin, C.F.; Chen, H.P. Cloning, sequencing, expression, and single-step purification of the adenosylcobinamide kinase/adenosylcobinamide-phosphate guanylyltransferase (CobU) from Salmonella typhimurium ATCC 19585 (2005), Protein Expr. Purif., 42, 178-181.
[Otte 2007] Otte, M.M.; Woodson, J.D.; Escalante-Semerena, J.C. The thiamine kinase (YcfN) enzyme plays a minor but significant role in cobinamide salvaging in Salmonella enterica (2007), J. Bacteriol., 189, 7310-7315.
[Anderson 2008] Anderson, P.J.; Lango, J.; Carkeet, C.; Britten, A.; Kraeutler, B.; Hammock, B.D.; Roth, J.R. One pathway can incorporate either adenine or dimethylbenzimidazole as an alpha-axial ligand of B12 cofactors in Salmonella enterica (2008), J. Bacteriol., 190, 1160-1171.